Left side:
- Zn(2+) [zinc(2+)] (inside): CHEBI:29105; formula Zn, charge 2; SMILES [Zn+2]
- H(+) [hydron] (outside): CHEBI:15378; formula H, charge 1; SMILES [H+]
Right side:
- Zn(2+) [zinc(2+)] (outside): CHEBI:29105; formula Zn, charge 2; SMILES [Zn+2]
- H(+) [hydron] (inside): CHEBI:15378; formula H, charge 1; SMILES [H+]
Reaction SMILES (left to right): [Zn+2].[H+]>>[Zn+2].[H+]
Status: approved, transport across a membrane, chemically balanced.

Enzymes curated in Swiss-Prot (71 proteins, 71 organisms):
- Escherichia coli (strain K12): fieF, Cation-efflux pump FieF (P69380; experimental; PMID:15549269, PMID:22529353, PMID:16049012)
- Homo sapiens (Human): SLC11A1, Natural resistance-associated macrophage protein 1 (P49279; experimental; PMID:11237855)
- Shewanella oneidensis (strain ATCC 700550 / JCM 31522 / CIP 106686 / LMG 19005 / NCIMB 14063 / MR-1): fieF, Cation-efflux pump FieF (Q8E919; experimental; PMID:23341604)
- Bison bison (American bison) (Bos bison): SLC11A1, Natural resistance-associated macrophage protein 1 (Q95102; by similarity)
- Bos taurus (Bovine): SLC11A1, Natural resistance-associated macrophage protein 1 (Q27981; by similarity)
- Bubalus bubalis (Domestic water buffalo): SLC11A1, Natural resistance-associated macrophage protein 1 (Q27946; by similarity)
- Canis lupus familiaris (Dog) (Canis familiaris): SLC11A1, Natural resistance-associated macrophage protein 1 (Q9XT74; by similarity)
- Cervus elaphus (Red deer): SLC11A1, Natural resistance-associated macrophage protein 1 (P56436; by similarity)
- Citrobacter koseri (strain ATCC BAA-895 / CDC 4225-83 / SGSC4696): fieF, Cation-efflux pump FieF (A8AL14; by sequence model)
- Cronobacter sakazakii (strain ATCC BAA-894) (Enterobacter sakazakii): fieF, Cation-efflux pump FieF (A7MQ82; by sequence model)
- Escherichia coli (strain 55989 / EAEC): fieF, Cation-efflux pump FieF (B7LA12; by sequence model)
- Escherichia coli (strain ATCC 8739 / DSM 1576 / NBRC 3972 / NCIMB 8545 / WDCM 00012 / Crooks): fieF, Cation-efflux pump FieF (B1IVG4; by sequence model)
- Escherichia coli (strain K12 / DH10B): fieF, Cation-efflux pump FieF (B1XB81; by sequence model)
- Escherichia coli (strain K12 / MC4100 / BW2952): fieF, Cation-efflux pump FieF (C5A082; by sequence model)
- Escherichia coli (strain SE11): fieF, Cation-efflux pump FieF (B6I4Q7; by sequence model)
- Escherichia coli (strain SMS-3-5 / SECEC): fieF, Cation-efflux pump FieF (B1LNL8; by sequence model)
- Escherichia coli O127:H6 (strain E2348/69 / EPEC): fieF, Cation-efflux pump FieF (B7UNN5; by sequence model)
- Escherichia coli O139:H28 (strain E24377A / ETEC): fieF, Cation-efflux pump FieF (A7ZUC8; by sequence model)
- Escherichia coli O157:H7: fieF, Cation-efflux pump FieF (P69381; by sequence model)
- Escherichia coli O157:H7 (strain EC4115 / EHEC): fieF, Cation-efflux pump FieF (B5YZ52; by sequence model)
- Escherichia coli O17:K52:H18 (strain UMN026 / ExPEC): fieF, Cation-efflux pump FieF (B7NFL2; by sequence model)
- Escherichia coli O1:K1 / APEC: fieF, Cation-efflux pump FieF (A1AI91; by sequence model)
- Escherichia coli O45:K1 (strain S88 / ExPEC): fieF, Cation-efflux pump FieF (B7MI47; by sequence model)
- Escherichia coli O6:H1 (strain CFT073 / ATCC 700928 / UPEC): fieF, Cation-efflux pump FieF (Q8FBD1; by sequence model)
- Escherichia coli O6:K15:H31 (strain 536 / UPEC): fieF, Cation-efflux pump FieF (Q0TAE9; by sequence model)
- Escherichia coli O7:K1 (strain IAI39 / ExPEC): fieF, Cation-efflux pump FieF (B7NU92; by sequence model)
- Escherichia coli O8 (strain IAI1): fieF, Cation-efflux pump FieF (B7M6W6; by sequence model)
- Escherichia coli O81 (strain ED1a): fieF, Cation-efflux pump FieF (B7N2Q6; by sequence model)
- Escherichia coli O9:H4 (strain HS): fieF, Cation-efflux pump FieF (A8A719; by sequence model)
- Escherichia fergusonii (strain ATCC 35469 / DSM 13698 / CCUG 18766 / IAM 14443 / JCM 21226 / LMG 7866 / NBRC 102419 / NCTC 12128 / CDC 0568-73): fieF, Cation-efflux pump FieF (B7LVD0; by sequence model)
- Gallus gallus (Chicken): SLC11A1, Natural resistance-associated macrophage protein 1 (P51027; by similarity)
- Klebsiella pneumoniae: fieF, Cation-efflux pump FieF (Q8RR17; by sequence model)
- Klebsiella pneumoniae subsp. pneumoniae (strain ATCC 700721 / MGH 78578): fieF, Cation-efflux pump FieF (A6TGB7; by sequence model)
- Klebsiella variicola (strain 342) (Klebsiella pneumoniae): fieF, Cation-efflux pump FieF (B5XZ41; by sequence model)
- Mus musculus (Mouse): Slc11a1, Natural resistance-associated macrophage protein 1 (P41251; curator inference; PMID:11237855)
- Ovis aries (Sheep): SLC11A1, Natural resistance-associated macrophage protein 1 (P49280; by similarity)
- Pectobacterium atrosepticum (strain SCRI 1043 / ATCC BAA-672) (Erwinia carotovora subsp. atroseptica): fieF, Cation-efflux pump FieF (Q6CZ45; by sequence model)
- Pectobacterium carotovorum subsp. carotovorum (strain PC1): fieF, Cation-efflux pump FieF (C6DHK1; by sequence model)
- Rattus norvegicus (Rat): Slc11a1, Natural resistance-associated macrophage protein 1 (P70553; by similarity)
- Salmonella agona (strain SL483): fieF, Cation-efflux pump FieF (B5F0P5; by sequence model)
- Salmonella arizonae (strain ATCC BAA-731 / CDC346-86 / RSK2980): fieF, Cation-efflux pump FieF (A9MI51; by sequence model)
- Salmonella choleraesuis (strain SC-B67): fieF, Cation-efflux pump FieF (Q57HF4; by sequence model)
- Salmonella dublin (strain CT_02021853): fieF, Cation-efflux pump FieF (B5FPR1; by sequence model)
- Salmonella enteritidis PT4 (strain P125109): fieF, Cation-efflux pump FieF (B5QWZ4; by sequence model)
- Salmonella gallinarum (strain 287/91 / NCTC 13346): fieF, Cation-efflux pump FieF (B5RFB0; by sequence model)
- Salmonella heidelberg (strain SL476): fieF, Cation-efflux pump FieF (B4TCJ9; by sequence model)
- Salmonella newport (strain SL254): fieF, Cation-efflux pump FieF (B4T048; by sequence model)
- Salmonella paratyphi A (strain AKU_12601): fieF, Cation-efflux pump FieF (B5BJI1; by sequence model)
- Salmonella paratyphi A (strain ATCC 9150 / SARB42): fieF, Cation-efflux pump FieF (Q5PIR7; by sequence model)
- Salmonella paratyphi B (strain ATCC BAA-1250 / SPB7): fieF, Cation-efflux pump FieF (A9MZE6; by sequence model)
- Salmonella paratyphi C (strain RKS4594): fieF, Cation-efflux pump FieF (C0Q413; by sequence model)
- Salmonella schwarzengrund (strain CVM19633): fieF, Cation-efflux pump FieF (B4TPS5; by sequence model)
- Salmonella typhi: fieF, Cation-efflux pump FieF (Q8Z2W4; by sequence model)
- Salmonella typhimurium (strain LT2 / SGSC1412 / ATCC 700720): fieF, Cation-efflux pump FieF (Q8ZKR4; by sequence model)
- Serratia proteamaculans (strain 568): fieF, Cation-efflux pump FieF (A8GLB1; by sequence model)
- Shigella boydii serotype 18 (strain CDC 3083-94 / BS512): fieF, Cation-efflux pump FieF (B2TVQ7; by sequence model)
- Shigella boydii serotype 4 (strain Sb227): fieF, Cation-efflux pump FieF (Q31U75; by sequence model)
- Shigella dysenteriae serotype 1 (strain Sd197): fieF, Cation-efflux pump FieF (Q32A79; by sequence model)
- Shigella flexneri: fieF, Cation-efflux pump FieF (Q83PD6; by sequence model)
- Shigella flexneri serotype 5b (strain 8401): fieF, Cation-efflux pump FieF (Q0SZA5; by sequence model)
- Shigella sonnei (strain Ss046): fieF, Cation-efflux pump FieF (Q3YV63; by sequence model)
- Sus scrofa (Pig): SLC11A1, Natural resistance-associated macrophage protein 1 (O77741; by similarity)
- Yersinia enterocolitica serotype O:8 / biotype 1B (strain NCTC 13174 / 8081): fieF, Cation-efflux pump FieF (A1JHZ2; by sequence model)
- Yersinia pestis: fieF, Cation-efflux pump FieF (Q8ZJL7; by sequence model)
- Yersinia pestis (strain Pestoides F): fieF, Cation-efflux pump FieF (A4TSA8; by sequence model)
- Yersinia pestis bv. Antiqua (strain Angola): fieF, Cation-efflux pump FieF (A9R6A2; by sequence model)
- Yersinia pestis bv. Antiqua (strain Antiqua): fieF, Cation-efflux pump FieF (Q1C296; by sequence model)
- Yersinia pestis bv. Antiqua (strain Nepal516): fieF, Cation-efflux pump FieF (Q1CD32; by sequence model)
- Yersinia pseudotuberculosis serotype I (strain IP32953): fieF, Cation-efflux pump FieF (Q66GA9; by sequence model)
- Yersinia pseudotuberculosis serotype IB (strain PB1/+): fieF, Cation-efflux pump FieF (B2JZA2; by sequence model)
- Yersinia pseudotuberculosis serotype O:3 (strain YPIII): fieF, Cation-efflux pump FieF (B1JQU5; by sequence model)

Literature: PMID:14715669, PMID:15549269, PMID:11237855

These participants make up RHEA:28839: Zn(2+)(in) + H(+)(out) = Zn(2+)(out) + H(+)(in)
Gene Ontology function: GO:0140826 zinc:proton antiporter activity
Cross-references: Reactome R-HSA-435171.3; EcoCyc TRANS-RXN0-200; MetaCyc TRANS-RXN0-200
